Kinetic measurements of one enzymatic reaction
Mus musculus: glycoprotein-mannosyl O6-kinase (EC 2.7.1.183), Pomk (Q3TUA9). Source: SGK196 is a glycosylation-specific O-mannose kinase required for dystroglycan function (PMID 23929950).
  forward direction; cofactor Mn2+; rate law Michaelis-Menten; recombinant; pH 5.5, 22 °C; Km(ATP) 4.2e-06 ± 1.4e-06 M, concentration(GalNAc-beta1->3GlcNAc-beta1->4Man-alpha-4-methylumbelliferone) 5e-06 M, Vmax 2.25e-07 ± 3.667e-08 mol s^-1 g^-1, concentration(ATP) 0 to 0.00025 M, concentration(unknown compound) 0.004 mg/ml, concentration(Mn2+) 0.005 M

Reaction: ATP + GalNAc-beta1->3GlcNAc-beta1->4Man-alpha-4-methylumbelliferone <-> ADP + GalNAc-beta1->3GlcNAc-beta1->4Man-6P-alpha-4-methylumbelliferone (SABIO-RK)